Pathway: chlorophyll biosynthesis
Organism: Thermosynechococcus vestitus (strain NIES-2133 / IAM M-273 / BP-1)

Class: Porphyrin-containing compound metabolism

Member: Glutamyl-tRNA reductase, gene hemA (tll1738), UniProt Q8DI53, EC 1.2.1.70
  (S)-4-amino-5-oxopentanoate + tRNA(Glu) + NADP(+) = L-glutamyl-tRNA(Glu) + NADPH + H(+) [RHEA:12344]
  Function: Catalyzes the NADPH-dependent reduction of glutamyl-tRNA(Glu) to glutamate 1-semialdehyde (GSA).
  Evidence for the pathway: by sequence model
Member: Porphobilinogen deaminase, gene hemC (tll1646), UniProt Q8DIE4, EC 2.5.1.61
  4 porphobilinogen + H2O = hydroxymethylbilane + 4 NH4(+) [RHEA:13185]
  Cofactors: dipyrromethane
  Evidence for the pathway: by sequence model
Member: Glutamate-1-semialdehyde 2,1-aminomutase, gene hemL (tlr0479), UniProt Q8DLK8, EC 5.4.3.8
  (S)-4-amino-5-oxopentanoate = 5-aminolevulinate [RHEA:14265]
  Cofactors: pyridoxal 5'-phosphate
  Location: Cytoplasm
  Evidence for the pathway: by sequence model
